# PPP2CA (protein phosphatase 2 catalytic subunit alpha)

Organism: Sus scrofa
Source: PhosphoSitePlus regulatory sites

Modified sites with a known effect (1):
- Y307 phosphorylation: VTRRTPDyFL_____ | process: signaling pathway regulation | note: simvastatin-induced signaling for the closure of K-ATP channel | PMID 23799098

Protein type: EC 3.1.3.16; Motility/polarity/chemotaxis; PHOSPHATASE; Protein phosphatase, Ser/Thr (non-receptor)
UniProt: P67776
